a reduced AprM electron-transfer protein (cpd48926) in ModelSEED biochemistry

MetaCyc Reduced-AprM

Formed in:
- AMP + 2 H+ + Sulfite + an oxidized AprM electron-transfer protein <=> APS + a reduced AprM electron-transfer protein (rxn59858)
Consumed in:
- Menaquinones + a reduced AprM electron-transfer protein <=> Menaquinols + an oxidized AprM electron-transfer protein (rxn57684)